# glutaminyl-peptide cyclotransferase
Class: enzyme
Family: M28: Aminopeptidase Y
Genes: human QPCT; mouse Qpct; rat Qpct

Ligands:
BI-43 (inhibitor, inhibition; pIC50 7.9; human; PMID 38817193)
PBD150 (inhibitor, inhibition; pKi 7.2; human; PMID 16420052)
QP5038 (inhibitor, inhibition; pIC50 8.4; human; PMID 38097557)
SEN177 (inhibitor, inhibition; pKi 7.7; human; PMID 34000808)
SEN177 (inhibitor, inhibition; pIC50 7.8; human; PMID 31411468)
sulfolipid 2 [PMID: 27827845] (inhibitor, inhibition; human; PMID 27827845)
varoglutamstat (inhibitor, binding; pKd 7.8; human; PMID 28446518)
varoglutamstat (inhibitor, inhibition; pKi 7.6; human; PMID 28446518)
varoglutamstat (inhibitor, inhibition; pKi 7.2; mouse; PMID 28446518)